# TLR2 mutation
KEGG variant 7097v1, Homo sapiens
Type: Loss of function
Gene: TLR2  toll-like receptor 2 precursor

Variations
- mutations; OmimVar: 603028

Networks
- TLR signaling (nt06517)

Diseases
- Tuberculosis (H00342)
- Leprosy (H00344)

References
- Kang TJ and Chae GT. Detection of Toll-like receptor 2 (TLR2) mutation in the lepromatous leprosy patients. FEMS Immunol Med Microbiol 31:53-8 (2001) PMID:11476982
- Ogus AC et al. The Arg753GLn polymorphism of the human toll-like receptor 2 gene in tuberculosis disease. Eur Respir J 23:219-23 (2004) PMID:14979495
